EC 3.1.2.2: palmitoyl-CoA hydrolase (BRENDA) (part 3 of 5)

Lee, K.Y.; Schulz, H. Isolation, properties, and regulation of a mitochondrial acyl coenzyme A thioesterase from pig heart (1979), J. Biol. Chem., 254, 4516-4523.
Organisms: Sus scrofa
Natural substrates and products: hexadecanoyl-CoA + H2O -> CoA + hexadecanoate (reaction at 60% the rate of acetoacetyl-CoA hydrolysis)
Substrates and products: 3-hydroxybutyryl-CoA + H2O -> CoA + 3-hydroxybutanoate (reaction at 4.3% the rate of acetoacetyl-CoA hydrolysis); 3-hydroxydecanoyl-CoA + H2O -> CoA + 3-hydroxydecanoate (reaction at 1.4% the rate of acetoacetyl-CoA hydrolysis); 3-oxodecanoyl-CoA + H2O -> CoA + 3-oxodecanoate; acetoacetyl-CoA + H2O -> CoA + acetoacetate (best substrate); acetyl-CoA + H2O -> CoA + acetate (reaction at 33% the rate of acetoacetyl-CoA hydrolysis); acyl-CoA + H2O -> CoA + a carboxylate; crotonyl-CoA + H2O -> CoA + crotonate (i.e. [trans]-2-butenoyl-CoA, reaction at 9.4% the rate of acetoacetyl-CoA hydrolysis); decanoyl-CoA + H2O -> CoA + decanoate (reaction at 89% the rate of acetoacetyl-CoA hydrolysis); no substrates are malonyl-CoA, acetoacetyl glutathione, acetoacetyl N-acetylcysteamine or acetoacetyl pantetheine; n-butyryl-CoA + H2O -> CoA + n-butanoate (reaction at 81% the rate of acetoacetyl-CoA hydrolysis); oleoyl-CoA + H2O -> CoA + oleate (i.e. [cis]-9-octadecenoyl-CoA, reaction at 40% the rate of acetoacetyl-CoA hydrolysis); succinyl-CoA + H2O -> CoA + succinate (reaction at 33% the rate of acetoacetyl-CoA hydrolysis)
Metals and ions: Ca2+ (activation, 0.1-2 mM)
Activators (+): bovine serum albumin (activation); bovine serum albumin (only with long-chain acyl-CoA as substrate)
Inhibitors (-): ADP; AMP (acetyl-CoA as substrate); ATP (competitive to acetyl-CoA); citrate; CoA-S-S-CoA (competitive to acetyl-CoA; i.e. oxidized CoA, additive with NADH, kinetics); CoASH (product inhibition, acetyl-CoA as substrate, kinetics); Cu2+; diethyldicarbonate; diisopropylfluorophosphate; GTP (acetyl-CoA as substrate); hexadecanoyl-CoA (substrate inhibition); malate (weak); Mn2+; no inhibition by EDTA, Mg2+, Fe2+, NAD+, NADP+, NADPH, glutamate, 2-oxoglutarate, pyruvate, alanine, asparagine, succinate; no inhibition by NEM; NADH (additive with oxidized CoA, noncompetitive); Ni2+; PMSF (no inhibition); Zn2+
Ki: 0.008 mM for CoA (pH 8.0, 28°C, versus acetyl-CoA); 0.052 mM for ATP (pH 8.0, 28°C, versus acetyl-CoA); 0.053 mM for CoA-S-S-CoA (pH 8.0, 28°C, versus acetyl-CoA); 0.085 mM for CoA-S-S-CoA (pH 8.0, 28°C, with palmitoyl-CoA as substrate); 0.5 mM for NADH (pH 8.0, 28°C, with palmitoyl-CoA as substrate)
KM: 0.048 mM for acetyl-CoA; 0.048 mM for acetoacetyl-CoA; 0.048 mM for succinyl-CoA; 0.048 mM for n-butyryl-CoA; 0.048 mM for n-decanoyl-CoA
Specific activity: 2.7 µmol/min/mg (partially purified enzyme)
Localisation: cytosol; mitochondrion
Source tissue: cardiac muscle
Molecular weight: 300000 Da (gel filtration)
pH optimum: 8 (assay at)
Temperature optimum: 28 °C (assay at)
pI: 4.5
Thermal stability: 45 °C (5 min, in 0.02 M Tris-buffer, pH 8.0, 15-19% loss of activity, 10 min, 35-38% loss of activity); 47.5 °C (5 min, in 0.02 M Tris-buffer, pH 8.0, 35-39% loss of activity); 50 °C (5 min, in 0.02 M Tris-buffer, pH 8.0, 80% loss of activity)
Purification: partial, 44.3fold

Cheesbrough, T.M.; Kolattukudy, P.E. Purification and characterization of a fatty acyl-CoA hydrolase from the uropygial glands of Peking ducks (Anas domesticus) (1985), Arch. Biochem. Biophys., 237, 208-216.
Organisms: Anas platyrhynchos
Protein: 4 isoforms of different pI and MW; Peking or mallard duck
Natural substrates and products: acyl-CoA + H2O -> CoA + a carboxylate
Substrates and products: acyl-CoA + H2O -> CoA + a carboxylate (broad specificity for medium-chain to long-chain acyl-CoA); decanoyl-CoA + H2O -> CoA + decanoate; dodecanoyl-CoA + H2O -> CoA + dodecanoate (i.e. lauroyl-CoA); substrate specificity alters with pH; octanoyl-CoA + H2O -> CoA + octanoate; tetradecanoyl-CoA + H2O -> CoA + tetradecanoate (i.e. myristoyl-CoA)
Inhibitors (-): 1-ethyl-3-(3-dimethylaminopropyl)carbodiimide (23% inhibition at 10 mM); diethyldicarbonate (95% inhibition at 2 mM); diisopropylfluorophosphate (94% inhibition at 5 mM, maximal inhibition); p-hydroxymercuribenzoate (99% inhibition at 0.1 mM); PMSF (96% inhibition at 1 mM)
Specific activity: 45.4 µmol/min/mg (partially purified enzyme)
Localisation: cytosol
Source tissue: uropygial gland
Subunits: monomer (1 * 55800-59400, 4 isoforms, SDS-PAGE)
Molecular weight: 56300 Da (gel filtration)
pH optimum: 9.3 (dodecanoyl-CoA as substrate)
pH range: 7.6-10 (about half-maximal activity at pH 7.6 and pH 10.0, dodecanoyl-CoA as substrate)
Temperature optimum: 30 °C (assay at)
pI: 4.4 (pH 4.4, 4.45, 4.7, 4.9: pIs of isoenzymes); 4.45 (pH 4.4, 4.45, 4.7, 4.9: pIs of isoenzymes); 4.7-4.8 (pH 4.4, 4.45, 4.7, 4.9: pIs of isoenzymes); 4.9 (pH 4.4, 4.45, 4.7, 4.9: pIs of isoenzymes)
Stability: no dithioerythritol or other mercaptam required to maintain activity
Storage: -20°C, purified lyophilized, at least 6 months
Purification: 184fold
Names used: cf. EC 3.1.2.19; immunologically not related with the thioesterase of fatty acid synthase or the acyl fatty acid synthase thioester hydrolase

Neuman, I.; Maloberti, P.; Lisdero, C.; Colonna, C.; Peralta, J.; Jose Poderoso, J.; Podesta, E.J. b-Adrenergic stimulation controls the expression of a thioesterase specific for very-long-chain fatty acids in perfused hearts (2002), Biochem. Biophys. Res. Commun., 299, 135-141.
Organisms: Rattus norvegicus
Protein: Wistar rats
Natural substrates and products: arachidonoyl-CoA + H2O -> CoA + arachidonate (enzyme is responsible for the mobilization of stored arachidonic acid in cells); arachidonoyl-CoA + H2O -> CoA + arachidonate (regulation, e.g. in the heart, of the enzyme is performed via beta-adrenergic receptors and their antagonists, e.g. actinomycin D)
Substrates and products: acyl-CoA + H2O -> CoA + a carboxylate (specific for very-long acyl-CoA); arachidonoyl-CoA + H2O -> CoA + arachidonate
Activators (+): isoproterenol (stimulates enzyme expression, can be blocked by specific beta-adrenoreceptor antagonists, e.g. actinomycin D)
Source tissue: heart

Kotowska, M.; Pawlik, K.; Butler, A.R.; Cundliffe, E.; Takano, E.; Kuczek, K. Type II thioesterase from Streptomyces coelicolor A3(2) (2002), Microbiology, 148, 1777-1783.
Organisms: Streptomyces coelicolor, Streptomyces coelicolor A3(2)
Protein: type II thioesterase [Streptomyces coelicolor]
Substrates and products: acyl-CoA + H2O -> CoA + a carboxylate [Streptomyces coelicolor, Streptomyces coelicolor A3(2)]
Cloning: gene scoT, DNA and amino acid sequence determinatin and analysis, expression and functional complementation in deficient Streptomyces fradiae strain [Streptomyces coelicolor]

Perez-Gil, J.; Estrada, P.; Acebal, C.; Arche, R. Effect of albumin on acyl-CoA:lysolecithin acyltransferase, lysolecithin:lysolecithin acyltransferase and acyl-CoA hydrolase from rabbit lung (1990), Mol. Cell. Biol., 94, 167-173.
Organisms: Oryctolagus cuniculus
Substrates and products: acyl-CoA + H2O -> CoA + a carboxylate
Source tissue: lung

Swenson, L.; Green, R.; Smith, S.; Derewenda, Z.S. Crystallization of thioesterase II from Escherichia coli (1994), J. Mol. Biol., 236, 660-662.
Organisms: Escherichia coli
Protein: tesB (P0AGG2)
Substrates and products: acyl-CoA + H2O -> CoA + a carboxylate

Svensson, L.T.; Wilcke, M.; Alexson, S.E.E. Peroxisome proliferators differentially regulate long-chain acyl-CoA thioesterases in rat liver (1995), Eur. J. Biochem., 230, 813-820.
Organisms: Rattus norvegicus
Substrates and products: acyl-CoA + H2O -> CoA + a carboxylate (long-chain to very-long-chain acyl-CoA)
Activators (+): Clofibrate (stimulates); Clofibrate (hypolipidemic drug); di(2-ethylhexyl)phthalate (stimulates); di(2-ethylhexyl)phthalate (a plastisizer)
Localisation: cytosol; mitochondrion
Source tissue: liver
Molecular weight: 35000-50000 Da (different long-chain to very-long-chain acyl-CoA thioesterases from mitochondrial and cytosolic fractions, gel filtration)

Maloberti, P.; Lozano, R.C.; Mele, P.G.; Cano, F.; Colonna, C.; Mendez, C.F.; Paz, C.; Podesta, E.J. Concerted regulation of free arachidonic acid and hormone-induced steroid synthesis by acyl-CoA thioesterases and acyl-CoA synthetases in adrenal cells (2002), Eur. J. Biochem., 269, 5599-5607.
Organisms: Homo sapiens
Protein: isozymes CTE-I and MTE-I
Natural substrates and products: arachidonoyl-CoA + H2O -> CoA + arachidonate (involved in cholesterol metabolism); arachidonoyl-CoA + H2O -> CoA + arachidonate (enzyme is responsible for the mobilization of stored arachidonic acid in cells)
Substrates and products: arachidonoyl-CoA + H2O -> CoA + arachidonate
Activators (+): ACTH
Inhibitors (-): NGDA (isozymes CTE-I and MTE-I)
KM: 0.002 mM for Arachidonoyl-CoA (isozyme MTE-I, pH 7.4, 37°C); 0.0041 mM for Arachidonoyl-CoA (isozyme CTE-I, pH 7.4, 37°C)
Localisation: cytosol (isozyme CTE I); mitochondrion (isozyme MTE I)
Source tissue: adrenal gland (isozyme CTE-I)
pH optimum: 7.4 (assay at)
Temperature optimum: 37 °C (assay at)
Cloning: expression in Escherichia coli; isozymes MTE-I, His-tagged, and CTE-I, both GST-fusion proteins
Purification: recombinant GST-tagged isozymes CTE-I and MTE-I, this one also His-tagged, from Escherichia coli, to homogeneity

Garras, A.; Elholm, M.; Sleboda, J.; Froyland, L.; Osmundsen, H.; Berge, R.K. On the effects of thia fatty acid analogs on hydrolases involved in the degradation of metabolizable and non-metabolizable acyl-CoA esters (1997), Xenobiotica, 27, 781-799.
Organisms: Rattus norvegicus
Natural substrates and products: hexadecanoyl-CoA + H2O -> CoA + hexadecanoate (i.e. palmitoyl-CoA)
Substrates and products: acyl-CoA + H2O -> CoA + a carboxylate; tetradecylthioacetyl-CoA + H2O -> CoA + tetradecylthioacetate (best substrate); tetradecylthiopropionyl-CoA + H2O -> CoA + tetradecylthiopropionate
Activators (+): (tetradecylsulfanyl)acetic acid (stimulates palmitoyl-CoA, tetradecylthioacetyl-CoA and tetradecylthiopropionyl-CoA hydrolase activities in cytosol, mitochondrion and peroxisome, overview); 3-(tetradecylsulfanyl)propanoic acid (stimulates palmitoyl-CoA, tetradecylthioacetyl-CoA and tetradecylthiopropionyl-CoA hydrolase activities in cytosol, mitochondrion and peroxisome, overview); no stimulation by tetradecylthiopropionate
Inhibitors (-): 2,2'-(decane-1,10-diyldisulfanediyl)diacetic acid (palmitoyl-CoA hydrolase activity, L-fraction and peroxisomes, especially of 3-thia fatty acids treated rats)
Specific activity: activities in different subcellular fractions with different substrates after induction with 3-thia fatty acids, overview; 0.039 µmol/min/mg (post-nuclear fraction, substrate tetradecylthiopropionyl-CoA); 0.044 µmol/min/mg (post-nuclear fraction, substrate palmitoyl-CoA); 0.057 µmol/min/mg (post-nuclear fraction, substrate tetradecylthioacetyl-CoA)
Localisation: cytosol; lysosome; microsome; mitochondrion; substrate specificities in different subcellular fractions; peroxisome
Source tissue: liver (of rats treated with 3-thia fatty acids, i.e. tetradecylthioacetic acid and 3-dithiacarboxylic acid)

Sakuma, S.; Fujimoto, Y.; Yoshimura, M.; Saeki, K.; Mukai, A.; Akimoto, M.; Fujita, T. Effect of 13-hydroperoxyoctadecadienoic acid on the supply of arachidonic acid for prostaglandin synthesis from arachidonoyl-CoA mediated by the cytosolic or microsomal acyl-CoA hydrolase in rabbit kidney medulla (1999), IUBMB Life, 48, 539-542.
Organisms: Oryctolagus cuniculus
Protein: cytosolic and mitochondrial enzyme forms
Substrates and products: arachidonoyl-CoA + H2O -> CoA + arachidonate (i.e. all-cis-5,8,11,14-eicosatetranoate)
Inhibitors (-): 13-hydroperoxyoctadecadienoic acid (only the mitochondrial enzyme form is inhibited, not the cytosolic one)
Specific activity: 0.15 µmol/min/mg (mitochondrial enzyme form, substrate arachidonoyl-CoA)
Localisation: cytosol; mitochondrion
Source tissue: kidney (medulla)
pH optimum: 8 (assay at)
Temperature optimum: 37 °C (assay at)

Jones, J.M.; Nau, K.; Geraghty, M.T.; Erdmann, R.; Gould, S.J. Identification of peroxisomal acyl-CoA thioesterases in yeast and humans (1999), J. Biol. Chem., 274, 9216-9223.
Organisms: Homo sapiens, Saccharomyces cerevisiae
Protein: ACOT8 (O14734) (ACOT8 (O14734): should be renamed as PTE I; ACOT8 (O14734): hTE) [Homo sapiens]; TES1 (P41903) (TES1 (P41903): should be renamed as PTE I; TES1 (P41903): gene YJR019C, expression is inducible by oleate) [Saccharomyces cerevisiae]
Natural substrates and products: acyl-CoA + H2O -> CoA + a carboxylate (involved in fatty acid metabolism) [Saccharomyces cerevisiae]
Substrates and products: decanoyl-CoA + H2O -> CoA + decanoate [Homo sapiens, Saccharomyces cerevisiae]
Activators (+): oleate (induces enzyme expression in peroxisomes) [Saccharomyces cerevisiae]
Localisation: peroxisome [Homo sapiens, Saccharomyces cerevisiae]
Subunits: x * 36000, SDS-PAGE [Homo sapiens]
Molecular weight: 36000 Da (x * 36000, SDS-PAGE) [Homo sapiens]
pH optimum: 8 (assay at) [Homo sapiens, Saccharomyces cerevisiae]
Temperature optimum: 30 °C (assay at) [Saccharomyces cerevisiae]; 37 °C (assay at) [Homo sapiens]
Cloning: DNA sequence determination and analysis, subcloning in Escherichia coli, expression fused to maltose-binding-protein in Escherichia coli strain DH10B [Homo sapiens]; gene YJR019C, DNA sequence determination and analysis, subcloning in Escherichia coli, expression fused to maltose-binding-protein in Escherichia coli strain DH10B [Saccharomyces cerevisiae]

Duttaroy, A.K.; Crozet, D.; Taylor, J.; Gordon, M.J. Acyl-CoA thioesterase activity in human placental choriocarcinoma (BeWo), cells: effects of fatty acids (2003), Prostaglandins, 68, 43-48.
Organisms: Homo sapiens
Substrates and products: acyl-CoA + H2O -> CoA + a carboxylate (preference for unsaturated acyl-CoA); arachidonoyl-CoA + H2O -> CoA + arachidonate; gamma-linolenoyl-CoA + H2O -> CoA + gamma-linolenoate (best substrate); hexadecanoyl-CoA + H2O -> CoA + hexadecanoate (i.e. palmitoyl-CoA); linoleoyl-CoA + H2O -> CoA + linoleate; substrate specificity
Activators (+): linoleic acid (both conjugated and gamma-linoleic acid, increase activity); no stimulation of activity by docosahexaenoic and eisosapentaenoic acids
Source tissue: choriocarcinoma cell (placental); choriocarcinoma cell (i.e. BeWo cells); placenta (choriocarcinoma cell)

Tilton, G.B.; Shockey, J.M.; Browse, J. Biochemical and molecular characterization of ACH2, an acyl-CoA thioesterase from arabidopsis thaliana (2004), J. Biol. Chem., 279, 7487-7494.
Organisms: Arabidopsis thaliana
Protein: ACH2 (Q8GYW7) (isozyme ACH2; Wassilewskija ecotype; ACH2 (Q8GYW7): isozyme ACH2)
Reaction and mechanism: palmitoyl-CoA + H2O = CoA + palmitate (catalytic triad D337-Q409-S359)
Natural substrates and products: acyl-CoA + H2O -> CoA + a carboxylate (enzyme is not linked to fatty acid oxidation); palmitoleoyl-CoA + H2O -> CoA + palmitoleate (activity of ACH2 is not linked to fatty acid oxidation)
Substrates and products: acyl-CoA + H2O -> CoA + a carboxylate (prefers unsaturated acyl-CoA); acyl-CoA + H2O -> CoA + a carboxylate (long-chain fatty-acyl-CoA); arachidonoyl-CoA + H2O -> CoA + arachidonate; dodecanoyl-CoA + H2O -> CoA + dodecanoate; dodecanoyl-CoA + H2O -> CoA + dodecanoate (i.e. lauroyl-CoA); lauroyl-CoA + H2O -> CoA + laurate; linoleoyl-CoA + H2O -> CoA + linoleoate; broad substrate specificity, preference for long-chain unsaturated fatty acids; myristoyl-CoA + H2O -> CoA + myristate; oleoyl-CoA + H2O -> CoA + oleate; palmitoleoyl-CoA -> CoA + CoA + palmitoleoate; palmitoleoyl-CoA + H2O -> CoA + palmitoleoate; palmitoleoyl-CoA + H2O -> CoA + palmitoleoate (best substrate); palmitoleoyl-CoA + H2O -> CoA + palmitoleate; palmitoyl-CoA + H2O -> CoA + palmitate; stearoyl-CoA + H2O -> CoA + stearate
Inhibitors (-): acyl-CoA (e.g. lauroyl-CoA, at 0.005 mM, can be overcome by addition of bovine serum albumin or alpha-casein); CoASH (feedback inhibition of recombinant enzyme at concentrations above 0.1 mM); DTNB (above 0.3 mM; above 0.3 mM); reversible substrate inhibition by long-chain acyl-CoAs at concentration 0.005 mM, reversibel by bovine serum albumin and alpha-casein
KM: kinetics; 0.0058 mM for oleoyl-CoA; 0.0058 mM for palmitoleoyl-CoA (pH 8.0); 0.0178 mM for dodecanoyl-CoA; 0.018 mM for dodecanoyl-CoA (pH 8.0)
Specific activity: 21 µmol/min/mg (purified recombinant enzyme, substrate palmitoleoyl-CoA); 21 µmol/min/mg (activity with palmitoleoyl-CoA)
Localisation: peroxisome (isozyme ACH2)
Source tissue: flower; leaf (young); expression level during plant development; seed; seedling
Subunits: tetramer
Molecular weight: 196000 Da (recombinant isozyme ACH2, analytical ultracentrifugation)
pH optimum: 8-9
pH range: 7.5-9.5 (pH 7.5: about 40% of maximal activity, pH 9.5: about 40% of maximal activity)
Storage: 4°C, pH 6.0, activity of recombinant His-tagged enzyme remains constant for 3 days; 4°C, pH 6.0, fully stable for 3 days, 90% remaining activity at pH 8.0 after 3 days; 4°C, pH 8.0, 3 days, recombinant His-tagged enzyme retains 90% of the original activity; 4°C, purified recombinant HIs-tagged enzyme, pH 6.0, no loss of activity after 3 days; 4°C, purified recombinant HIs-tagged enzyme, pH 8.0, 90% remaining activity after 3 days
Cloning: DNA sequence determination and analysis of isolated and commercial clone, overexpression of His-tagged isozyme ACH2 in Escherichia coli BL21(DE3) cells; gene ACH2, DNA and amino acid sequence determination and analysis, overexpression as C-terminally His-tagged protein in Escherichia coli BL21(DE3); overexpression in Escherichia coli BL-21(DE3) as a His-tagged protein
Purification: recombinant; recombinant His-tagged isozyme ACH2 from Escherichia coli
Names used: ACH2; acyl-CoA hydrolase

Tilton, G.; Shockey, J.; Browse, J. Two families of acyl-CoA thioesterases in Arabidopsis (2000), Biochem. Soc. Trans., 28, 946-947.
Organisms: Arabidopsis thaliana
Protein: 2 families of acyl-CoA thioesterases due to their localization: 1. isozymes ACH1 and ACH2, 2. isozymes ACH4 and ACH5; 2 families of acyl-CoA thioesterases: 1. peroxisomal family comprising ACH1 and ACH2, 2. endoplasmic family comprising ACH4 and ACH5
Natural substrates and products: acyl-CoA + H2O -> CoA + a carboxylate
Substrates and products: hexadecanoyl-CoA + H2O -> CoA + hexadecanoate; oleoyl-CoA + H2O -> CoA + oleate; palmitoyl-CoA + H2O -> CoA + palmitate
Localisation: endoplasmic reticulum (isozymes AtACH4 and AtACH5); endoplasmic reticulum (isozyme family built of ACH4 and ACH5); peroxisome (isozymes AtACH1 and AtACH2); peroxisome (isozyme family built of ACH1 and ACH2)
Variants: a AtACH5 gene knock-out mutant shows no altered phenotype; AtACH5 knockout mutants do not have an altered phenotype
Cloning: functional overexpression of AtACH2 in Escherichia coli, overexpression of AtACH5 fused to the green fluorescent protein in Escherichia coli; overexpression of isozymes AtACH5and AtACH2 in Escherichia coli , AtACH2 fused to maltose-binding protein
Purification: partial purification of recombinant ACH2 overexpressed in Escherichia coli; partially, recombinant isozyme AtACH2 fused to maltose-binding protein from Escherichia coli
Application: biotechnology (enzyme is involved in fatty acid biosynthesis and may be a good target for improvement of special oil production in transgenic plants); biotechnology (enzyme can be used for bioengineering of transgenic plants to produce oils with desired properties)
Names used: ACH; acyl-CoA thioesterase

Hunt, M.C.; Lindquist, P.J.G.; Peters, J.M.; Gonzalez, F.J.; Diczfalusy, U.; Alexson, S.E.H. Involvement of the peroxisome proliferator-activated receptor a in regulating long-chain acyl-CoA thioesterases (2000), J. Lipid Res., 41, 814-823.
Organisms: Mus musculus
Protein: isozymes: cytosolic CTE-I, mitochondrial MTE-I; isozymes peroxisomal PTE-Ia and PTE-Ib; 4 peroxisome proliferator-induced genes, isozymes CTE-I, MTE-I, PTE-Ia, and PTE-Ib
Natural substrates and products: acyl-CoA + H2O -> CoA + a carboxylate (involved in fatty acid metabolism); enzyme regulation; isozyme CTE-I: diurnal regulation and regulation by fat content of the diet
Substrates and products: acyl-CoA + H2O -> CoA + a carboxylate; palmitoyl-CoA + H2O -> CoA + palmitate
Activators (+): Clofibrate (isozymes CTE-I and MTE-I are induced, induction is completely dependent on PPARalpha); Clofibrate (induction of all 4 isozymes, mediated through a strictly peroxisome proliferator-activated receptor alpha, PPARalpha, function in gene regulation); fat fasting rapidly induces all isozymes, rapidly reversible; peroxisome proliferator-activated receptor alpha (induction of the isozymes in the liver); PPARalpha (internal receptor protein essential for effect of stimulating compounds); PPARalpha (gene expression inducing and regulatory role, mediates the stimulation by clofibrate); PPARalpha (i.e. peroxisome proliferator-activated receptor alpha)
Localisation: cytosol (isozyme CTE I); cytosol (isozyme CTE-I, diurnal regulation and regulation by fat content of the diet); mitochondrion (isozyme MTE I); mitochondrion (isozyme MTE-I); peroxisome (isozymes PTE-Ia and PTE-Ib); peroxisome (isozmes PTE-Ia and PTE-Ib)
Source tissue: liver
Variants: PPARalpha-null mice are not stimulated by clofibrate
Names used: CTE-I; long-chain acyl-CoA thioesterase; MTE-I; PTE-Ia; PTE-Ib

Cohen, G.B.; Rangan, V.S.; Chen, B.K.; Smith, S.; Baltimore, D. The human thioesterase II protein binds to a site on HIV-1 Nef critical for CD4 down-regulation (2000), J. Biol. Chem., 275, 23097-23105.
Organisms: Homo sapiens
Natural substrates and products: additional information; comment, then products: no sufficient evidence that acyl-CoA is also the likely substrate in vivo (not stated); additional information; comment, then products: enzyme binds tightly and specifically to HIV-1 Nef protein, overview (not stated)
Substrates and products: hexadecanoyl-CoA + H2O -> CoA + hexadecanoate; no sufficient evidence that acyl-CoA is also the likely substrate in vivo; products: (not stated); enzyme binds tightly and specifically to HIV-1 Nef protein, overview; products: (not stated)
Localisation: peroxisome thioesterase II
Source tissue: T-cell
Subunits: x * 35000, SDS-PAGE
Molecular weight: 35000 x * 35000, SDS-PAGE
Temperature optimum: 25 assay at
Cloning: expression as His-tagged enzyme in Escherichia coli and as GST-fusion protein in bacteria
Purification: recombinant as His-tagged or GST-fusion protein from bacteria
Organism: thioesterase II

Sabri, A.; Bare, G.; Jacques, P.; Jabrane, A.; Ongena, M.; Van Heugen, J.C.; Devreese, B.; Thonart, P. Influence of moderate temperatures on myristoyl-CoA metabolism and acyl-CoA thioesterase activity in the psychrophilic antarctic yeast Rhodotorula aurantiaca (2001), J. Biol. Chem., 276, 12691-12696.
Organisms: Buckleyzyma aurantiaca
Protein: psychrophilic antarctic yeast, strain A19; psychrophilic yeast, strain A19
Reaction and mechanism: palmitoyl-CoA + H2O = CoA + palmitate (active site serine residue)
Natural substrates and products: extreme accumulation, 28fold increased compared to 0°C, of myristoyl-CoA in cells at nonpermissive temperature close to 20°C, causing growth arrest; myristoyl-CoA + H2O -> CoA + myristate (highly preferred substrate, temperature regulated activity, mechanism); tetradecanoyl-CoA + H2O -> CoA + tetradecanoate
Substrates and products: acyl-CoA + H2O -> CoA + a carboxylate; decanoyl-CoA + H2O -> CoA + decanoate; hexadecanoyl-CoA + H2O -> CoA + hexadecanoate (i.e. palmitoyl-CoA); no activity with short-chain acyl-CoA substrates; myristoyl-CoA + H2O -> CoA + myristate (highly preferred substrate); octadecanoyl-CoA + H2O -> CoA + octadecanoate (i.e. stearoyl-CoA); octanoyl-CoA + H2O -> CoA + octanoate; palmitoleoyl-CoA + H2O -> CoA + palmitoleoate; palmitoyl-CoA + H2O -> CoA + palmitate; stearoyl-CoA + H2O -> CoA + stearate; tetradecanoyl-CoA + H2O -> CoA + tetradecanoate (specific for); tetradecanoyl-CoA + H2O -> CoA + tetradecanoate (best substrate); tetradecanoyl-CoA + H2O -> CoA + tetradecanoate (i.e. myristoyl-CoA)
Inhibitors (-): diisopropylfluorophosphate (complete inhibition); myristoyl-CoA (substrate inhibition, in vivo 28fold increased substrate concentration at 20°C leads to reduced enzyme activity)
KM: Km at different temperatures; Km for myristoyl-CoA is 59fold higher at 20°C compared to 5°C; 0.018 mM for myristoyl-CoA (pH 8.0, 25°C); 0.018 mM for tetradecanoyl-CoA (pH 7.4, 25°C); 0.023 mM for palmitoyl-CoA (pH 8.0, 25°C); 0.023 mM for hexadecanoyl-CoA (pH 7.4, 25°C); 0.024 mM for stearoyl-CoA (pH 8.0, 25°C); 0.024 mM for octadecanoyl-CoA (pH 7.4, 25°C); 0.058 mM for palmitoleoyl-CoA (pH 8.0, 25°C); 0.058 mM for palmitoleoyl-CoA (pH 7.4, 25°C); 0.067 mM for decanoyl-CoA (pH 8.0, 25°C); 0.067 mM for decanoyl-CoA (pH 7.4, 25°C); 0.118 mM for octanoyl-CoA (pH 8.0, 25°C); 0.118 mM for octanoyl-CoA (pH 7.4, 25°C)
kcat: 106 s-1 for palmitoleoyl-CoA (pH 7.4, 25°C); 106 s-1 for palmitoleoyl-CoA (pH 8.0, 25°C); 121 s-1 for stearoyl-CoA (pH 7.4, 25°C); 121 s-1 for stearoyl-CoA (pH 8.0, 25°C); 136 s-1 for decanoyl-CoA (pH 7.4, 25°C); 136 s-1 for decanoyl-CoA (pH 8.0, 25°C); 153 s-1 for palmitoyl-CoA (pH 7.4, 25°C); 153 s-1 for palmitoyl-CoA (pH 8.0, 25°C); 159 s-1 for octanoyl-CoA (pH 7.4, 25°C); 159 s-1 for octanoyl-CoA (pH 8.0, 25°C); 183 s-1 for myristoyl-CoA (pH 7.4, 25°C); 183 s-1 for myristoyl-CoA (pH 8.0, 25°C)
Specific activity: 108 µmol/min/mg (purified enzyme); 108 µmol/min/mg (purified enzyme, substrate myristoyl-CoA)
Post-translational modification: glycoprotein (highly glycosylated, 19% of the molecular weight is due to carbohydrates); glycoprotein (19% of the MW is formed by the glycosidic portion)
Subunits: monomer (1 * 80000, SDS-PAGE)
Molecular weight: 80000 Da (1 * 80000, SDS-PAGE); 85000 Da (gel filtration)
pH optimum: 8
pH range: 5-10; 5-10 (active and stable)
Temperature optimum: 5 °C (below, optimal growth temperature in vivo); 45 °C
Temperature range: organism is unable to grow at temperatures close to 20°C or above; the strain is inable to grow at temperatures close to 20°C and higher
pI: 4.4; 4.4 (isoelectric focusing)
Thermal stability: 40 °C (60 min, pH 7.0, 82% remaining activity); 40 °C (60 min, 82% remaining activity); 50 °C (60 min, pH 7.0, 52% remaining activity); 50 °C (60 min, 52% remaining activity); 60 °C (60 min, pH 7.0, 3% remaining activity); 60 °C (60 min, 3% remaining activity)
Purification: 351fold
Names used: long chain acyl-CoA thioesterase

Hunt, M.C.; Solaas, K.; Kase, B.F.; Alexson, S.E. Characterization of an acyl-coA thioesterase that functions as a major regulator of peroxisomal lipid metabolism (2002), J. Biol. Chem., 277, 1128-1138.
Organisms: Homo sapiens, Mus musculus
Protein: ACOT8 (O14734) [Homo sapiens]; Acot8 (P58137) (Acot8 (P58137): gene pte-2, isozyme PTE-II; Acot8 (P58137): adult male C57 BL/6 mice, peroxisomal isozyme PTE-2) [Mus musculus]
Reaction and mechanism: palmitoyl-CoA + H2O = CoA + palmitate (catalytic triad D233-S255-Q305) [Mus musculus]
Natural substrates and products: 4,8-dimethylnonanoyl-CoA + H2O -> CoA + 4,8-dimethylnonanoate [Mus musculus]; enzyme might play an important role in prevention of CoA sequestration and in facilitating excretion of chain-shortened carboxylic acids, enzyme has a key regulatory function in peroxisomal lipid metabolism [Homo sapiens, Mus musculus]
Substrates and products: 2-methylstearoyl-CoA + H2O -> CoA + 2-methylstearate [Mus musculus]; 2-trans-decenoyl-CoA + H2O -> CoA + 2-trans-decenoate [Mus musculus]; 3-hydroxy-3-methyl glutaryl-CoA + H2O -> CoA + 3-hydroxy-3-methyl glutarate [Mus musculus]; 3-hydroxy-3-methylglutaryl-CoA + H2O -> CoA + 3-hydroxy-3-methylglutarate [Mus musculus]; 3-hydroxyhexadecanoyl-CoA + H2O -> CoA + 3-hydroxyhexadecanoate [Mus musculus]; 3-hydroxypalmitoyl-CoA + H2O -> CoA + 3-hydroxypalmitate [Mus musculus]; acetoacetyl-CoA + H2O -> CoA + acetoacetate [Mus musculus]; acetyl-CoA + H2O -> CoA + acetate [Mus musculus]; acyl-CoA + H2O -> CoA + a carboxylate (long-chain fatty-acyl-CoA) [Mus musculus]; arachidonoyl-CoA + H2O -> CoA + arachidonate [Mus musculus]; arachidoyl-CoA + H2O -> CoA + arachidate [Mus musculus]; butyryl-CoA + H2O -> butanoate + CoA [Mus musculus]; chenodeoxycholoyl-CoA + H2O -> CoA + chenodeoxycholoate (activity is PPARalpha-inducible) [Mus musculus]; chenodeoxycholoyl-CoA + H2O -> CoA + chenodeoxycholoate (bile acid derivative substrate) [Mus musculus]; chenodeoxycholoyl-CoA + H2O -> CoA + chenodeoxycholate [Mus musculus]; choloyl-CoA + H2O -> CoA + choloate (activity is PPARalpha-inducible) [Mus musculus]; choloyl-CoA + H2O -> CoA + choloate (bile acid derivative substrate) [Mus musculus]; choloyl-CoA + H2O -> CoA + cholate (best substrate) [Mus musculus]; clofibroyl-CoA + H2O -> CoA + clofibrate [Mus musculus]; decanoyl-CoA + H2O -> CoA + decanoate [Mus musculus]; dodecanoyl-CoA + H2O -> CoA + dodecanoate [Mus musculus]; hexadecanoyl-CoA + H2O -> CoA + hexadecanoate [Mus musculus]; hexanoyl-CoA + H2O -> CoA + hexanoate [Mus musculus]; hexanoyl-CoA + H2O -> CoA + n-hexanoate [Mus musculus]; lauroyl-CoA + H2O -> CoA + laurate [Mus musculus]; linoleoyl-CoA + H2O -> CoA + linoleate [Mus musculus]; malonyl-CoA + H2O -> CoA + malonate [Mus musculus]; broad chain length specificity [Mus musculus]; myristoleoyl-CoA + H2O -> myristoleoate + CoA [Mus musculus]; myristoyl-CoA + H2O -> CoA + myristate [Mus musculus]; n-butyryl-CoA + H2O -> CoA + n-butanoate [Mus musculus]; octadecanoyl-CoA + H2O -> CoA + octadecanoate [Mus musculus]; octanoyl-CoA + H2O -> CoA + octanoate [Mus musculus]; oleoyl-CoA + H2O -> CoA + oleate [Mus musculus]; palmitoleoyl-CoA + H2O -> CoA + palmitoleoate [Mus musculus]; palmitoyl-CoA + H2O -> CoA + palmitate [Homo sapiens, Mus musculus]; propionyl-CoA + H2O -> CoA + propionate [Mus musculus]; prostaglandin F2alpha + H2O -> ? [Mus musculus]; prostaglandin F2alpha-CoA + H2O -> prostaglandin F2alpha + CoA [Mus musculus]; stearoyl-CoA + H2O -> CoA + stearate [Mus musculus]; tetradecanoyl-CoA + H2O -> CoA + tetradecanoate [Mus musculus]; trihydroxycoprostanoyl-CoA + H2O -> CoA + trihydroxycoprostanoate [Mus musculus]
Activators (+): fasting induces enzyme expression, dependent on peroxisome proliferator-activated receptor alpha [Mus musculus]; peroxisome proliferator WY-14,643 (induction of enzyme expression, dependent on peroxisome proliferator-activated receptor alpha) [Mus musculus]; PPARalpha (internal receptor protein essential for effect of stimulating compounds) [Mus musculus]; PPARalpha (i.e. peroxisome proliferator-activated receptor alpha) [Mus musculus]
Inhibitors (-): acyl-CoA (substrate inhibition at concentrations higher than 0.005-0.01 mM of acyl-CoA longer than C10, BSA protects) [Mus musculus]; CoA (intraperoxisomal regulatory role) [Mus musculus]
KM: diverse substrates, kinetics [Mus musculus]; 0.0014 mM for palmitoleoyl-CoA (pH 7.4) [Mus musculus]; 0.0017 mM for hexadecanoyl-CoA (pH 7.4) [Mus musculus]; 0.0023 mM for linoleoyl-CoA (pH 7.4) [Mus musculus]; 0.0025 mM for tetradecanoyl-CoA (pH 7.4) [Mus musculus]; 0.0042 mM for arachidoyl-CoA (pH 7.4) [Mus musculus]; 0.0063 mM for trihydroxycoprostanoyl-CoA (pH 7.4) [Mus musculus]; 0.0067 mM for Arachidonoyl-CoA (pH 7.4) [Mus musculus]; 0.0088 mM for chenodeoxycholoyl-CoA (pH 7.4) [Mus musculus]; 0.0146 mM for choloyl-CoA (pH 7.4) [Mus musculus]
Localisation: peroxisome (isozyme PTE-II) [Mus musculus]; peroxisome (isozyme PTE-2, major acyl-CoA thioesterase in peroxisomes) [Homo sapiens, Mus musculus]
Source tissue: heart [Mus musculus]; kidney [Mus musculus]; liver [Mus musculus]; ubiquitous expression [Mus musculus]; muscle [Mus musculus]; testis [Mus musculus]
pH optimum: 7.4 (assay at) [Mus musculus]
Cloning: DNA sequence determination and analysis, expression in Escherichia coli BL21(DE3) [Mus musculus]; isozyme PTE-2, DNA sequence determination and analysis [Homo sapiens]; isozyme PTE-2, DNA sequence determination and analysis, expression as green-fluorescent-protein fusion protein in human skin fibroblasts [Mus musculus]
Purification: recombinant from Escherichia coli [Mus musculus]
Names used: peroxisomal acyl-CoA thioesterase 2 [Homo sapiens, Mus musculus]; PTE-2 [Homo sapiens, Mus musculus]